Ingenuity pathway analysis of genes/molecules that are regulated by thymoquinone in relation to Alzheimer’s disease and inflammation (A), and osteoarthritis and inflammation (B)
In vitro Evaluation of the Anti-inflammatory Effects of Thymoquinone in Osteoarthritis and in silico Analysis of Inter-Related Pathways in Age-Related Degenerative Diseases. Gauthaman Kalamegam, et al. Front Cell Dev Biol. 2020;8:646. PMC7391788, F7

Automatic matches of the figure's words to Homo sapiens gene names (unchecked): CD14, CASP1, TLR4, CASP3, HMOX1, CDK2, TNFSF10, AR, NBN, MPO, FASLG, CDK4, CASP9, STAT3, TNF, BMP2, BCL2, BCL2L1
Automatic matches of the figure's words to Mus musculus gene names (unchecked): Cd14, Casp1, Tlr4, Casp3, Hmox1, Cdk2, Tnfsf10, Ar, Nbn, Mpo, Cdk4, Casp9, Stat3, Tnf, Apk, Bmp2, Bcl2, Bcl2l1
